MNXR186705: reaction in the MetaNetX namespace

Reaction: trans,octacis-decaprenylphospho-beta-D-mannose + AcPIM3 = trans,octa-cis-decaprenyl phosphate + H(+) + AcPIM4
Mass and charge balanced.
EC numbers: 2.4.1.M24

The same reaction in each source database:
- ModelSEED rxn46134: beta-D-Mannosylphosphodecaprenol + AcPIM3 = H+ + Decaprenol phosphate + AcPIM4
